Organism: Homo sapiens
EC: 3.6.4.13
Specific function: May be involved in pre-mRNA splicing. Associated with the RNA exosome complex and involved in the 3'processing of the 7S pre-RNA to the mature 5.8S rRNA.
Domains: DSHCT (PF08148), rRNA_proc-arch (PF13234)

Associated metabolites
Adenosine triphosphate; Water; ADP; Phosphate

Pathways
RNA degradation (map03018)

Gene Ontology
Biological process: mRNA splicing, via spliceosome; maturation of 5.8S rRNA
Cellular component: catalytic step 2 spliceosome; nucleolus
Molecular function: nucleic acid binding; ATP binding; ATP-dependent helicase activity

Protein: Superkiller viralicidic activity 2-like 2 (gene SKIV2L2, UniProt P42285, HMDBP11958, locus 5q11.2); also called ATP-dependent helicase SKIV2L2